D-xylotetraose + O2 = D-xylotetraono-1,5-lactone + H2O2
Rhea reaction RHEA:59640

Participants:
- D-xylotetraose [xylotetraose]: CHEBI:62972; formula C20H34O17, charge 0; SMILES OC1OC[C@@H](O[C@@H]2OC[C@@H](O[C@@H]3OC[C@@H](O[C@@H]4OC[C@@H](O)[C@H](O)[C@H]4O)[C@H](O)[C@H]3O)[C@H](O)[C@H]2O)[C@H](O)[C@H]1O
- O2 [dioxygen]: CHEBI:15379; formula O2, charge 0; SMILES O=O
- D-xylotetraono-1,5-lactone: CHEBI:143165; formula C20H32O17, charge 0; SMILES O=C1OC[C@@H](O[C@@H]2OC[C@@H](O[C@@H]3OC[C@@H](O[C@@H]4OC[C@@H](O)[C@H](O)[C@H]4O)[C@H](O)[C@H]3O)[C@H](O)[C@H]2O)[C@H](O)[C@H]1O
- H2O2 [hydrogen peroxide]: CHEBI:16240; formula H2O2, charge 0; SMILES OO
Reaction SMILES (left to right): OC1OC[C@@H](O[C@@H]2OC[C@@H](O[C@@H]3OC[C@@H](O[C@@H]4OC[C@@H](O)[C@H](O)[C@H]4O)[C@H](O)[C@H]3O)[C@H](O)[C@H]2O)[C@H](O)[C@H]1O.O=O>>O=C1OC[C@@H](O[C@@H]2OC[C@@H](O[C@@H]3OC[C@@H](O[C@@H]4OC[C@@H](O)[C@H](O)[C@H]4O)[C@H](O)[C@H]3O)[C@H](O)[C@H]2O)[C@H](O)[C@H]1O.[H]OO[H]
Status: approved, chemically balanced.

Enzymes curated in Swiss-Prot (1 proteins, 1 organisms):
- Thermothelomyces thermophilus (strain ATCC 42464 / BCRC 31852 / DSM 1799) (Sporotrichum thermophile): xylO, Xylooligosaccharide oxidase (G2QG48; experimental; PMID:27629413)

Literature: PMID:27629413
